Reaction: biochanin A (MNXM1728) + a reduced flavin (MNXM728238) + O2 (MNXM735438) = pratensein (MNXM3703) + an oxidized flavin (MNXM729100) + H2O (WATER)
Not balanced or not checked.
Compounds:
- biochanin A (MNXM1728; chebi:58194), C16H11O5, charge -1, SMILES COC1=CC=C(C2=COC3=C(C2=O)C(O)=CC([O-])=C3)C=C1
- a reduced flavin (MNXM728238; chebi:62787), C12H11N4O2*, charge 0, SMILES [*]N1C2=CC(C)=C(C)C=C2NC2=C1NC(=O)NC2=O
- O2 (MNXM735438; chebi:15379), O2, charge 0, SMILES O=O
- pratensein (MNXM3703; chebi:61323), C16H11O6, charge -1, SMILES COC1=C(O)C=C(C2=COC3=C(C2=O)C(O)=CC([O-])=C3)C=C1
- an oxidized flavin (MNXM729100; chebi:60531), C12H8N4O2*, charge -1, SMILES [*]N1C2=CC(C)=C(C)C=C2N=C2C(=O)[N-]C(=O)N=C21
- H2O (WATER; mnx:WATER), H2O, charge 0, SMILES [H]O[H]

The same reaction in each source database:
- MetaCyc: biochanin-A + dioxygen + a reduced [NADPH-hemoprotein reductase] => pratensein + an oxidized [NADPH-hemoprotein reductase] + H2O

Names: isoflavone 3'-hydroxylase
EC numbers: 1.14.14.88 (isoflavone 3'-hydroxylase)
Source identifiers: MetaCyc RXN-3761
MetaNetX MNXR150076
